A logical model


Species
- Hh: levels 0-1; fixed
- Patched: symbol Ptc; levels 0-1. In the embryo, the distribution of Hh is regulated by the receptor Patched (Ptc).  In the absence of Hh binding, Ptc suppresses the function of Smoothened (Smo) (Taipale et al., 2002).  ﻿Although Ptc represses gsb expression in row 4 cells, this regulatory interaction is absent in row 5 cells and both genes are expressed.  ﻿Although Ptc represses gsbexpression in row 4 cells, this regulatory interaction is absent in row 5 cells and both genes are expressed (Fig. 4). The ability of cells in row 5 to express gsb, in spite of the presence of Ptc, enables these cells to assume row 5 rather than ro
- Smo: levels 0-1
- Pka: levels 0-1
- Ci: symbol Ci_act; levels 0-1. Cubitus interruptus (Ci) is the downstream transcription factor of Hh signalling (Hosono et al., 2003).  Ci exists in an activatory and an inhbitory forms.  Th node Ci here represents the activatory form. Hh signalling prmotes promotes the development of VM and FB via Ci (Azpiazu et al., 1996 ; Reichmann et al.,1998).
- Ci: symbol Ci_rep; levels 0-1. Cubitus interruptus (Ci) is the downstream transcription factor of Hh signalling (Hosono et al., 2003).  Ci exists in an activatory and an inhbitory forms.  Th node Ci here represents the activatory form. Hh signalling prmotes promotes the development of VM and FB via Ci (Azpiazu et al., 1996 ; Reichmann et al.,1998).
- Wg: levels 0-1; fixed
- Fz: levels 0-1
- Arm: levels 0-1
- Pan: levels 0-1
- Epidermal growth factor receptor: symbol Egfr; levels 0-1. DER (Drosophila Epidermal growth factor Receptor homolog), has been shown to fulfill multiple roles during  development. In the embryo, it plays a role in the establishment of ventral ectodermal fates and differentiation of the midline glial cells (Raz and Shilo, 1991, 1992), Malpighian tubule development (Baumann and Skaer, 1993), germ-band retraction, and head development (Schejter and Shilo, 1989; Clifford and Schiipbach 1990).  During imaginal disc development, DER was shown to be essential for the proliferation of disc cells (Clifford and  Schfpbach, 1990), vein and bristle formation in t
- Rolled or MAPK, dpERK: symbol Rl; levels 0-1. Rolled (RL) is essential to the proper functioning of the RAS signalling pathway. After phosphorylation by  DSOR1 and translocation in the nucleus, RL phosphorylates PNT, enabling it to activate pathway target genes.   Cells with a loss of function in rolled, as expected, produce the same cell-death phenotype as seen in an EGF loss of function [43]
- Pointed: symbol Pnt; levels 0-1
- pGro: levels 0-1
- Gro: levels 0-1
- wg: levels 0-1
- en: levels 0-1
- hh: levels 0-1
- vnd: levels 0-1. ﻿We find that in vnd embryos, intermediate column markers are ectopically expressed in the ventral column. Ind is detected in both ventral and intermediate column neuroectoderm (Fig. 3B; Table 1) and neuroblasts (Fig. 3E; Table 1), although because some ventral neuroblasts do not form in vnd embryos, the intermediate column neu- roblasts often shift to a more ventral position (Fig. 3E). The intermediate column marker Huckebein is also de- tected in both the ventral and intermediate columns of row 3 neuroectoderm (Fig. 3H; Table 1) and neuroblasts (13% in the ventral column; n = 311 hemisegment
- ind: levels 0-1
- msh: levels 0-1. ﻿where the msh domain is patterned due to repression of dpp  ﻿Strong repression of ind in dorsal neuro- ectodermal cells near the epidermal source of Dpp relieves Ind-dependent repression ofmsh in adorsal-most stripe ofneuroectodermal cells. Con- sistent with these genetic findings, biochemical studies have identified SEs mediating BMP re- pression in cis-regulatory modules (CRMs) of the msh versus ind genes. Mad/Med/Shn complexes bind with higher affinity to an SE site in the ind CRM than to those in the msh CRM (37). This difference in binding affinities is relevant in vivo because replacing
- Glial: levels 0-1
- Neural: levels 0-1

Logical rules
- Patched: level 1 if not Hh; otherwise 0
   inputs: Hh (inhibits)
   PMID 12192414
- Smo: level 1 if not Ptc; otherwise 0
   inputs: Patched (inhibits)
- Pka: level 1 if not Smo; otherwise 0
   inputs: Smo (inhibits)
- Ci (Ci_act): level 1 if Smo and not en; otherwise 0
   inputs: en (inhibits), Smo (activates)
   PMID 8985186, PMID 9435291
- Ci (Ci_rep): level 1 if Pka and not en; otherwise 0
   inputs: Pka (activates), en (inhibits)
   PMID 8985186, PMID 9435291
- Fz: level 1 if Wg; otherwise 0
   inputs: Wg (activates)
- Arm: level 1 if Fz; otherwise 0
   inputs: Fz (activates)
- Pan: level 1 if Arm; otherwise 0
   inputs: Arm (activates)
- Rolled or MAPK, dpERK: level 1 if Egfr; otherwise 0
   inputs: Epidermal growth factor receptor (activates)
   PMID 16600911
- Pointed: level 1 if Rl; otherwise 0
   inputs: Rolled or MAPK, dpERK (activates)
- pGro: level 1 if Rl or pGro; otherwise 0
   inputs: Rolled or MAPK, dpERK (activates), pGro (activates)
- Gro: level 1 if not pGro; otherwise 0
   inputs: pGro (inhibits)
- wg: level 1 if Ci_act and not Ci_rep; otherwise 0
   inputs: Ci (Ci_act) (activates), Ci (Ci_rep) (inhibits)
- en: level 1 if Pan; otherwise 0
   inputs: Pan (activates)
- hh: level 1 if en and not Ci_rep; otherwise 0
   inputs: Ci (Ci_rep) (inhibits), en (activates)
- vnd: level 1 if Pnt and not ind; otherwise 0
   inputs: ind (inhibits), Pointed (activates)
- ind: level 1 if not vnd and not Gro; otherwise 0
   inputs: vnd (inhibits), Gro (inhibits)
- msh: level 1 if not vnd and not ind; otherwise 0
   inputs: vnd (inhibits), ind (inhibits)
- Glial: level 1 if msh and (en or wg); otherwise 0
   inputs: wg (activates), en (activates), msh (activates)
- Neural: level 1 if (vnd or ind or msh) and (wg or en); otherwise 0
   inputs: wg (activates), vnd (activates), en (activates), ind (activates), msh (activates)

This is Hh-Wg-Egfr-26May-AP-DV (GINsim logical model, repository ozlembahar/devo-logic).